Curated chemical-gene interactions, Comparative Toxicogenomics Database (part 1 of 2)
Organism: Gallus gallus

The compound results in increased expression of mRNA:
- BAX, CASP3, CASP9, CXCL8, FAS, IL6, TNF, TP53 (PMID 28454103)
- AKT1, ATG4B, ATG5, BECN1, DYNC1I2, MAP1LC3B2, PIK3CA (PMID 29035754)
- ATP2B1, IL1B, ITPR3, ORAI1, STIM1, TRPC1, TRPC3 (PMID 28728119)
- CGAS, IFNW1, IRF7, TBK1, TLR4, TMEM173 (PMID 39218134)
- DNAJC2, HSP90AA1, HSPA2, HSPB1, HSPD1 (PMID 28755286)
- LITAF, NFKB1, NOS2, PTGES, PTGS2 (PMID 28054265)
- BAK1, BCL2, TMBIM1 (PMID 35051378)
- DNM1L, MAP1LC3B, TMBIM4 (PMID 29705899)
- HMOX1, SOD1, TXN (PMID 31442540)
- IL17F, IL2, IL8L2 (PMID 29288301)
- CASP8, CYCS (PMID 29569195)
- IL17A (PMID 31473897)

The compound results in increased expression of protein:
- CGAS, IFNW1, IL1B, IL6, IRF7, TBK1, TLR4, TMEM173 (PMID 39218134)
- BAK1, HMOX1, MSRA, MSRB1, SOD1, TXN (PMID 31442540)
- DNAJC2, HSP90AA1, HSPA2, HSPB1, HSPD1 (PMID 28755286)
- AKT1, ATG4B, ATG5, BECN1 (PMID 29035754)
- BAX, CASP3, CASP9, TP53 (PMID 28454103)
- AHR, BCL2 (PMID 32678762)
- ATP2B1, TNF (PMID 28728119)
- CYCS, TMBIM4 (PMID 30516227)
- CASP8 (PMID 29762750)
- DNM1L (PMID 29705899)
- MFN1 (PMID 30096535)
- NOS2 (PMID 28054265)
- PTGS2 (PMID 29569195)

The compound results in decreased expression of mRNA:
- ATP2A3, CACNA1S, IL10, ITPR1, ITPR2, RYR1, RYR2, SLC8A1 (PMID 28728119)
- AKT1, MFN1, MFN2, MTOR, OPA1, PIK3CA (PMID 29705899)
- MSRA, MSRB1, MSRB3, TP53 (PMID 31442540)
- BCL2 (PMID 28454103)
- IKBKB (PMID 39218134)
- IL12B (PMID 28620729)
- MAP1LC3A (PMID 30096535)

The compound affects the expression of mRNA:
- AKT1, ATG4B, BECN1, DNAJC2, HSP90AA1, HSPD1, MAP1LC3B2, PIK3CA (PMID 30096535)
- IL10, IL12B, IL17F, IL4 (PMID 29705531)
- CASP8, IFNG, IL1B (PMID 28454103)
- IL2, IL6, IL8L2 (PMID 28620729)
- MAP1LC3A (PMID 35051378)
- TMBIM4 (PMID 29569195)

The compound results in decreased expression of protein:
- MFN1, MFN2, OPA1 (PMID 29705899)
- BCL2 (PMID 28454103)
- CAT (PMID 32678762)
- MTOR (PMID 29035754)
- SLC8A1 (PMID 28728119)

The compound affects the expression of protein:
- MTOR, SQSTM1 (PMID 35051378)
- CASP8 (PMID 29569195)

The compound results in increased secretion of protein:
- CKM, GOT1, LDHB (PMID 28054265)

The compound results in decreased phosphorylation of protein:
- AKT1, MTOR (PMID 29705899)

The compound affects the activity of protein:
- CAT (PMID 29569195)
- GPT (PMID 35051378)

The compound results in decreased activity of protein:
- CAT (PMID 28054265)
- GSR (PMID 31442540)

The compound results in increased activity of protein:
- CAT (PMID 31442540)
- NOS2 (PMID 31473897)

The compound results in increased phosphorylation of protein:
- IKBKB, NFKB1 (PMID 39477583)

The compound results in increased cleavage of protein:
- CASP3 (PMID 35051378)

Interactions in context:
- [the compound co-treated with Copper Sulfate] results in increased expression of AHR protein (PMID 32678762)
- [the compound co-treated with Copper Sulfate] affects the expression of AKT1 mRNA (PMID 30096535)
- [the compound co-treated with Copper Sulfate] results in decreased phosphorylation of AKT1 protein (PMID 30096535)
- the compound promotes the reaction [Copper Sulfate results in increased expression of AKT1 mRNA] (PMID 29035754)
- the compound promotes the reaction [Copper Sulfate results in increased expression of AKT1 protein] (PMID 29035754)
- [Copper Sulfate co-treated with the compound] results in increased expression of AKT1 mRNA (PMID 29054015)
- [Copper Sulfate co-treated with the compound] results in increased expression of AKT1 protein (PMID 29054015)
- [the compound co-treated with Copper Sulfate] results in increased expression of ATG4B mRNA (PMID 30096535, 30543957)
- [the compound co-treated with Copper Sulfate] results in increased expression of ATG4B protein (PMID 29778937, 30096535, 30543957)
- the compound promotes the reaction [Copper Sulfate results in increased expression of ATG4B mRNA] (PMID 29035754)
- the compound promotes the reaction [Copper Sulfate results in increased expression of ATG4B protein] (PMID 29035754)
- [Copper Sulfate co-treated with the compound] results in increased expression of ATG4B mRNA (PMID 29054015, 29778937)
- [Copper Sulfate co-treated with the compound] results in increased expression of ATG4B protein (PMID 29054015)
- [the compound co-treated with Copper Sulfate] results in increased expression of ATG5 mRNA (PMID 30096535, 30543957)
- [the compound co-treated with Copper Sulfate] results in increased expression of ATG5 protein (PMID 29035754, 29778937, 30096535)
- the compound promotes the reaction [Copper Sulfate results in increased expression of ATG5 mRNA] (PMID 29035754)
- [Copper Sulfate co-treated with the compound] results in increased expression of ATG5 mRNA (PMID 29054015)
- [Copper Sulfate co-treated with the compound] results in increased expression of ATG5 protein (PMID 29054015)
- 3-methyladenine promotes the reaction [the compound results in increased expression of BAK1 mRNA] (PMID 35051378)
- [Sirolimus co-treated with the compound] results in increased expression of BAK1 mRNA (PMID 35051378)
- 3-methyladenine inhibits the reaction [the compound results in increased expression of BAX protein] (PMID 35051378)
- Acetylcysteine inhibits the reaction [the compound results in increased expression of BAX protein] (PMID 31442540)
- the compound affects the reaction [Copper Sulfate results in increased expression of BAX protein] (PMID 32678762)
- [the compound co-treated with Copper Sulfate] results in increased expression of BAX protein (PMID 29569195, 30543957)
- Copper Sulfate affects the reaction [the compound results in increased expression of BAX protein] (PMID 32678762)
- Sirolimus inhibits the reaction [the compound results in increased expression of BAX protein] (PMID 35051378)
- [3-methyladenine co-treated with the compound] results in increased expression of BCL2 protein (PMID 35051378)
- 3-methyladenine promotes the reaction [the compound results in increased expression of BCL2 mRNA] (PMID 35051378)
- the compound affects the reaction [Copper Sulfate affects the expression of BCL2 protein] (PMID 32678762)
- the compound affects the reaction [Copper Sulfate results in decreased expression of BCL2 mRNA] (PMID 32678762)
- [the compound co-treated with Copper Sulfate] results in decreased expression of BCL2 mRNA (PMID 29569195, 30543957)
- [the compound co-treated with Copper Sulfate] results in decreased expression of BCL2 protein (PMID 29569195, 30543957)
- Copper Sulfate affects the reaction [the compound results in decreased expression of BCL2 mRNA] (PMID 32678762)
- Copper Sulfate affects the reaction [the compound results in increased expression of BCL2 protein] (PMID 32678762)
- [Sirolimus co-treated with the compound] results in increased expression of BCL2 mRNA (PMID 35051378)
- Sirolimus inhibits the reaction [the compound results in increased expression of BCL2 protein] (PMID 35051378)
- Acetylcysteine inhibits the reaction [the compound results in increased expression of BECN1 mRNA] (PMID 35051378)
- Acetylcysteine inhibits the reaction [the compound results in increased expression of BECN1 protein] (PMID 35051378)
- [the compound co-treated with Copper Sulfate] results in increased expression of BECN1 mRNA (PMID 30096535, 30543957)
- [the compound co-treated with Copper Sulfate] results in increased expression of BECN1 protein (PMID 29778937, 30096535, 30543957)
- the compound promotes the reaction [Copper Sulfate results in increased expression of BECN1 mRNA] (PMID 29035754)
- the compound promotes the reaction [Copper Sulfate results in increased expression of BECN1 protein] (PMID 29035754)
- [Copper Sulfate co-treated with the compound] results in increased expression of BECN1 mRNA (PMID 29054015, 29778937)
- [Copper Sulfate co-treated with the compound] results in increased expression of BECN1 protein (PMID 29054015)
- [3-methyladenine co-treated with the compound] results in increased cleavage of CASP3 protein (PMID 35051378)
- [the compound co-treated with Copper Sulfate] results in increased expression of CASP3 mRNA (PMID 29569195, 30543957)
- [the compound co-treated with Copper Sulfate] results in increased expression of CASP3 protein (PMID 29569195, 30543957)
- the compound promotes the reaction [Copper Sulfate results in increased expression of CASP3 mRNA] (PMID 32678762)
- the compound promotes the reaction [Copper Sulfate results in increased expression of CASP3 protein] (PMID 32678762)
- [Copper Sulfate co-treated with the compound] results in increased expression of CASP3 protein (PMID 29778937)
- Copper Sulfate promotes the reaction [the compound results in increased expression of CASP3 mRNA] (PMID 32678762)
- Copper Sulfate promotes the reaction [the compound results in increased expression of CASP3 protein] (PMID 32678762)
- Sirolimus inhibits the reaction [the compound results in increased cleavage of CASP3 protein] (PMID 35051378)
- 3-methyladenine promotes the reaction [the compound results in increased expression of CASP8 mRNA] (PMID 35051378)
- [the compound co-treated with Copper Sulfate] results in increased expression of CASP8 mRNA (PMID 29569195, 30543957)
- [the compound co-treated with Copper Sulfate] results in increased expression of CASP8 protein (PMID 29569195, 30543957)
- the compound promotes the reaction [Copper Sulfate results in increased expression of CASP8 mRNA] (PMID 32678762)
- [Copper Sulfate co-treated with the compound] results in increased expression of CASP8 mRNA (PMID 29778937)
- Copper Sulfate promotes the reaction [the compound results in increased expression of CASP8 mRNA] (PMID 32678762)
- [Sirolimus co-treated with the compound] results in increased expression of CASP8 mRNA (PMID 35051378)
- [3-methyladenine co-treated with the compound] results in increased expression of CASP9 mRNA (PMID 35051378)
- [the compound co-treated with Copper Sulfate] results in increased expression of CASP9 mRNA (PMID 29569195, 30543957)
- [the compound co-treated with Copper Sulfate] results in increased expression of CASP9 protein (PMID 29569195, 30543957)
- the compound promotes the reaction [Copper Sulfate results in increased expression of CASP9 mRNA] (PMID 32678762)
- [Copper Sulfate co-treated with the compound] results in increased expression of CASP9 protein (PMID 29778937)
- Copper Sulfate promotes the reaction [the compound results in increased expression of CASP9 mRNA] (PMID 32678762)
- [Sirolimus co-treated with the compound] results in decreased expression of CASP9 mRNA (PMID 35051378)
- Acetylcysteine inhibits the reaction [the compound results in increased activity of CAT protein] (PMID 31442540)
- [the compound co-treated with Copper Sulfate] affects the activity of CAT protein (PMID 29569195, 29705531)
- [the compound co-treated with Copper Sulfate] results in decreased activity of CAT protein (PMID 29054015, 29778937, 30543957)
- [the compound co-treated with Copper Sulfate] results in decreased expression of CAT protein (PMID 32678762)
- the compound promotes the reaction [Copper Sulfate results in decreased activity of CAT protein] (PMID 29035754)
- Ethidium inhibits the reaction [the compound results in increased expression of CGAS protein] (PMID 39477583)
- the compound results in increased secretion of [CKM protein binds to CKB protein] (PMID 28054265)
- [the compound co-treated with Copper Sulfate] results in increased expression of CYCS mRNA (PMID 29569195, 30543957)
- [the compound co-treated with Copper Sulfate] results in increased expression of DNAJC2 mRNA (PMID 29705531, 30096535)
- [the compound co-treated with Copper Sulfate] results in increased expression of DNM1L mRNA (PMID 30096535, 30543957)
- [the compound co-treated with Copper Sulfate] results in increased expression of DNM1L protein (PMID 29778937, 30096535, 30543957)
- [Copper Sulfate co-treated with the compound] results in increased expression of DNM1L mRNA (PMID 29778937)
- the compound promotes the reaction [Copper Sulfate results in increased expression of DYNC1I2 mRNA] (PMID 29035754)
- [the compound co-treated with Copper Sulfate] results in increased expression of FAS mRNA (PMID 29569195, 30543957)
- the compound promotes the reaction [Copper Sulfate results in increased expression of FAS mRNA] (PMID 32678762)
- [Copper Sulfate co-treated with the compound] results in increased expression of FAS mRNA (PMID 29778937)
- Copper Sulfate promotes the reaction [the compound results in increased expression of FAS mRNA] (PMID 32678762)
- Acetylcysteine affects the reaction [the compound affects the activity of GPT protein] (PMID 35051378)
- Acetylcysteine inhibits the reaction [the compound results in decreased activity of GSR protein] (PMID 31442540)
- 3-methyladenine promotes the reaction [the compound results in increased expression of HMOX1 protein] (PMID 35051378)
- Acetylcysteine inhibits the reaction [the compound results in increased expression of HMOX1 protein] (PMID 31442540)
- Acetylcysteine promotes the reaction [the compound results in increased expression of HMOX1 mRNA] (PMID 31442540)
- Sirolimus promotes the reaction [the compound results in increased expression of HMOX1 protein] (PMID 35051378)
- [the compound co-treated with Copper Sulfate] results in increased expression of HSP90AA1 mRNA (PMID 29288301, 30096535)
- [the compound co-treated with Copper Sulfate] results in increased expression of HSPA2 mRNA (PMID 29288301)
- [the compound co-treated with Copper Sulfate] results in increased expression of HSPA2 protein (PMID 29288301)
- [the compound co-treated with Copper Sulfate] results in increased expression of HSPB1 mRNA (PMID 29705531)
- [the compound co-treated with Copper Sulfate] results in increased expression of HSPD1 mRNA (PMID 29288301, 29705531, 30096535)
- [the compound co-treated with Copper Sulfate] results in increased expression of HSPD1 protein (PMID 29288301, 31473897)
- the compound promotes the reaction [Copper Sulfate results in increased expression of HSPD1 mRNA] (PMID 31473897)
- the compound promotes the reaction [Copper Sulfate results in increased expression of HSPD1 protein] (PMID 31473897)
- Copper Sulfate promotes the reaction [the compound results in increased expression of HSPD1 mRNA] (PMID 31473897)
- the compound affects the reaction [Copper Sulfate affects the expression of IFNG mRNA] (PMID 31473897)
- [the compound co-treated with Copper Sulfate] affects the expression of IFNG mRNA (PMID 29705531)
- Copper Sulfate affects the reaction [the compound affects the expression of IFNG mRNA] (PMID 31473897)
- Ethidium inhibits the reaction [the compound results in increased expression of IFNW1 protein] (PMID 39477583)
- the compound results in increased expression of and results in increased phosphorylation of IKBKB protein (PMID 39218134)
- Ethidium inhibits the reaction [the compound results in increased phosphorylation of IKBKB protein] (PMID 39477583)
- [the compound co-treated with Copper Sulfate] affects the expression of IL10 mRNA (PMID 29705531)
- [the compound co-treated with Copper Sulfate] results in decreased expression of IL10 mRNA (PMID 29288301, 31473897)
- the compound promotes the reaction [Copper Sulfate results in decreased expression of IL10 mRNA] (PMID 31473897)
- Copper Sulfate promotes the reaction [the compound results in decreased expression of IL10 mRNA] (PMID 31473897)
- [the compound co-treated with Copper Sulfate] affects the expression of IL12B mRNA (PMID 29705531)
- the compound promotes the reaction [Copper Sulfate results in decreased expression of IL12B mRNA] (PMID 31473897)
- Copper Sulfate promotes the reaction [the compound results in decreased expression of IL12B mRNA] (PMID 31473897)
- [the compound co-treated with Copper Sulfate] results in increased expression of IL17A mRNA (PMID 31473897)
- the compound promotes the reaction [Copper Sulfate results in increased expression of IL17A mRNA] (PMID 31473897)
- Copper Sulfate promotes the reaction [the compound results in increased expression of IL17A mRNA] (PMID 31473897)
- [the compound co-treated with Copper Sulfate] affects the expression of IL17F mRNA (PMID 29705531)
- [the compound co-treated with Copper Sulfate] results in increased expression of IL17F mRNA (PMID 29288301)
- [the compound co-treated with Copper Sulfate] results in increased expression of IL1B mRNA (PMID 29288301, 29705531)
- the compound promotes the reaction [Copper Sulfate results in increased expression of IL1B mRNA] (PMID 31473897)
- Copper Sulfate promotes the reaction [the compound results in increased expression of IL1B mRNA] (PMID 31473897)
- Ethidium inhibits the reaction [the compound results in increased expression of IL1B protein] (PMID 39477583)
- TMEM173 protein promotes the reaction [the compound results in increased expression of IL1B mRNA] (PMID 39477583)
- [the compound co-treated with Copper Sulfate] affects the expression of IL2 mRNA (PMID 29705531)
- [the compound co-treated with Copper Sulfate] results in increased expression of IL2 mRNA (PMID 29288301)
- the compound promotes the reaction [Copper Sulfate results in increased expression of IL2 mRNA] (PMID 31473897)
- Copper Sulfate promotes the reaction [the compound results in increased expression of IL2 mRNA] (PMID 31473897)
- [the compound co-treated with Copper Sulfate] affects the expression of IL4 mRNA (PMID 29705531, 31473897)
- [the compound co-treated with Copper Sulfate] affects the expression of IL6 mRNA (PMID 29705531)
- [the compound co-treated with Copper Sulfate] results in increased expression of IL6 mRNA (PMID 29288301)
- the compound promotes the reaction [Copper Sulfate results in increased expression of IL6 mRNA] (PMID 31473897)
- Copper Sulfate promotes the reaction [the compound results in increased expression of IL6 mRNA] (PMID 31473897)
- TMEM173 protein promotes the reaction [the compound results in increased expression of IL6 protein] (PMID 39477583)
- [the compound co-treated with Copper Sulfate] results in increased expression of IL8L2 mRNA (PMID 29288301, 29705531, 31473897)
- the compound promotes the reaction [Copper Sulfate results in increased expression of IL8L2 mRNA] (PMID 31473897)
- Copper Sulfate promotes the reaction [the compound results in increased expression of IL8L2 mRNA] (PMID 31473897)
- the compound results in increased expression of and results in increased phosphorylation of IRF7 protein (PMID 39477583)
- Ethidium inhibits the reaction [the compound results in increased expression of IRF7 mRNA] (PMID 39477583)
- [the compound co-treated with Copper Sulfate] results in increased expression of LITAF mRNA (PMID 29288301, 29569195, 29705531)
- the compound promotes the reaction [Copper Sulfate results in increased expression of LITAF mRNA] (PMID 31473897, 32678762)
- [Copper Sulfate co-treated with the compound] results in increased expression of LITAF mRNA (PMID 29054015)
- Copper Sulfate promotes the reaction [the compound results in increased expression of LITAF mRNA] (PMID 31473897, 32678762)
- Acetylcysteine affects the reaction [the compound affects the expression of MAP1LC3A mRNA] (PMID 35051378)
- [the compound co-treated with Copper Sulfate] results in decreased expression of MAP1LC3A mRNA (PMID 30096535)
- Acetylcysteine inhibits the reaction [the compound results in increased expression of MAP1LC3B mRNA] (PMID 35051378)
- [the compound co-treated with Copper Sulfate] results in increased expression of MAP1LC3B2 mRNA (PMID 30096535)
- the compound promotes the reaction [Copper Sulfate results in increased expression of MAP1LC3B2 mRNA] (PMID 29035754)
- [Copper Sulfate co-treated with the compound] results in increased expression of MAP1LC3B2 mRNA (PMID 29054015)
- [the compound co-treated with Copper Sulfate] results in decreased expression of MFN1 mRNA (PMID 30096535, 30543957)
- [the compound co-treated with Copper Sulfate] results in decreased expression of MFN1 protein (PMID 29778937, 30543957)
- [the compound co-treated with Copper Sulfate] results in increased expression of MFN1 protein (PMID 30096535)
- [the compound co-treated with Copper Sulfate] results in decreased expression of MFN2 mRNA (PMID 30096535, 30543957)
- [the compound co-treated with Copper Sulfate] results in decreased expression of MFN2 protein (PMID 29778937, 30096535, 30543957)
- Acetylcysteine inhibits the reaction [the compound results in increased expression of MSRA protein] (PMID 31442540)
- Acetylcysteine inhibits the reaction [the compound results in increased expression of MSRB1 protein] (PMID 31442540)
- Acetylcysteine affects the reaction [the compound affects the expression of MTOR protein] (PMID 35051378)
- [the compound co-treated with Copper Sulfate] results in decreased expression of MTOR mRNA (PMID 30096535)
- [the compound co-treated with Copper Sulfate] results in decreased phosphorylation of MTOR protein (PMID 30096535)
- the compound promotes the reaction [Copper Sulfate results in decreased expression of MTOR protein] (PMID 29035754)
- [Copper Sulfate co-treated with the compound] results in decreased expression of MTOR mRNA (PMID 29778937)
- [Copper Sulfate co-treated with the compound] results in decreased expression of MTOR protein (PMID 29054015)
- [the compound co-treated with Copper Sulfate] results in increased expression of NFKB1 mRNA (PMID 29288301, 29569195, 29705531)
- the compound promotes the reaction [Copper Sulfate results in increased expression of NFKB1 mRNA] (PMID 31473897, 32678762)
- the compound results in increased expression of and results in increased phosphorylation of NFKB1 protein (PMID 39218134)
- [Copper Sulfate co-treated with the compound] results in increased expression of NFKB1 mRNA (PMID 29054015)
- Copper Sulfate promotes the reaction [the compound results in increased expression of NFKB1 mRNA] (PMID 32678762)
- Ethidium inhibits the reaction [the compound results in increased phosphorylation of NFKB1 protein] (PMID 39477583)
- TMEM173 protein promotes the reaction [the compound results in increased expression of NFKB1 mRNA] (PMID 39477583)
- TMEM173 protein promotes the reaction [the compound results in increased phosphorylation of NFKB1 protein] (PMID 39477583)
- the compound affects the reaction [Copper Sulfate results in increased expression of NOS2 protein] (PMID 32678762)
- [the compound co-treated with Copper Sulfate] results in increased activity of NOS2 protein (PMID 31473897)
- [the compound co-treated with Copper Sulfate] results in increased expression of and results in increased activity of NOS2 protein (PMID 29288301)
- [the compound co-treated with Copper Sulfate] results in increased expression of NOS2 mRNA (PMID 29288301, 29569195, 31473897)
- [the compound co-treated with Copper Sulfate] results in increased expression of NOS2 protein (PMID 29569195, 32678762)
- the compound promotes the reaction [Copper Sulfate results in increased expression of NOS2 mRNA] (PMID 31473897, 32678762)
- the compound results in increased expression of and results in increased activity of NOS2 protein (PMID 29288301)
- Copper Sulfate affects the reaction [the compound results in increased expression of NOS2 protein] (PMID 32678762)
- Copper Sulfate promotes the reaction [the compound results in increased expression of NOS2 mRNA] (PMID 31473897, 32678762)
- [the compound co-treated with Copper Sulfate] results in decreased expression of OPA1 mRNA (PMID 30096535, 30543957)
- [the compound co-treated with Copper Sulfate] results in decreased expression of OPA1 protein (PMID 29778937, 30096535, 30543957)
- [the compound co-treated with Copper Sulfate] affects the expression of PIK3CA mRNA (PMID 30096535)
- the compound promotes the reaction [Copper Sulfate results in increased expression of PIK3CA mRNA] (PMID 29035754)
- [Copper Sulfate co-treated with the compound] results in increased expression of PIK3CA mRNA (PMID 29054015)
- [the compound co-treated with Copper Sulfate] results in increased expression of PTGES mRNA (PMID 29288301, 29569195, 29705531)
- the compound promotes the reaction [Copper Sulfate results in increased expression of PTGES mRNA] (PMID 31473897, 32678762)
- [Copper Sulfate co-treated with the compound] results in increased expression of PTGES mRNA (PMID 29054015)
- Copper Sulfate promotes the reaction [the compound results in increased expression of PTGES mRNA] (PMID 31473897, 32678762)
- [the compound co-treated with Copper Sulfate] results in increased expression of PTGS2 mRNA (PMID 29288301, 29569195, 29705531)
- [the compound co-treated with Copper Sulfate] results in increased expression of PTGS2 protein (PMID 29569195, 29705531, 31473897)
- the compound promotes the reaction [Copper Sulfate results in increased expression of PTGS2 mRNA] (PMID 31473897, 32678762)
- [Copper Sulfate co-treated with the compound] results in increased expression of PTGS2 mRNA (PMID 29054015)
- Copper Sulfate promotes the reaction [the compound results in increased expression of PTGS2 mRNA] (PMID 31473897, 32678762)
- Copper Sulfate promotes the reaction [the compound results in increased expression of PTGS2 protein] (PMID 31473897)
- 3-methyladenine promotes the reaction [the compound results in increased expression of SOD1 protein] (PMID 35051378)
- Acetylcysteine inhibits the reaction [the compound results in increased expression of SOD1 protein] (PMID 31442540)
- Acetylcysteine promotes the reaction [the compound results in increased expression of SOD1 mRNA] (PMID 31442540)
- [Sirolimus co-treated with the compound] results in increased expression of SOD1 protein (PMID 35051378)
- Acetylcysteine affects the reaction [the compound affects the expression of SQSTM1 protein] (PMID 35051378)
- the compound results in increased expression of and results in increased phosphorylation of TBK1 protein (PMID 39477583)
- TMEM173 protein promotes the reaction [the compound results in increased expression of and results in increased phosphorylation of TBK1 protein] (PMID 39477583)
- 3-methyladenine promotes the reaction [the compound results in increased expression of TMBIM1 mRNA] (PMID 35051378)
- Sirolimus inhibits the reaction [the compound results in increased expression of TMBIM1 mRNA] (PMID 35051378)
- [the compound co-treated with Copper Sulfate] results in increased expression of TMBIM4 mRNA (PMID 29569195, 30543957)
- the compound promotes the reaction [Copper Sulfate results in increased expression of TMBIM4 mRNA] (PMID 32678762)
- Copper Sulfate promotes the reaction [the compound results in increased expression of TMBIM4 mRNA] (PMID 32678762)
- Ethidium inhibits the reaction [the compound results in increased expression of TMEM173 protein] (PMID 39477583)
- [the compound co-treated with Copper Sulfate] results in increased expression of TNF protein (PMID 29569195, 29705531, 31473897)
- the compound promotes the reaction [Copper Sulfate results in increased expression of TNF protein] (PMID 31473897)
- [Copper Sulfate co-treated with the compound] results in increased expression of TNF protein (PMID 29054015)
- Copper Sulfate promotes the reaction [the compound results in increased expression of TNF protein] (PMID 31473897)
- Acetylcysteine inhibits the reaction [the compound results in increased expression of TP53 protein] (PMID 31442540)
- the compound affects the reaction [Copper Sulfate results in increased expression of TP53 protein] (PMID 32678762)
- [the compound co-treated with Copper Sulfate] results in increased expression of TP53 mRNA (PMID 29569195, 30543957)
- [the compound co-treated with Copper Sulfate] results in increased expression of TP53 protein (PMID 29569195, 30543957)
- the compound promotes the reaction [Copper Sulfate results in increased expression of TP53 mRNA] (PMID 32678762)
- Copper Sulfate promotes the reaction [the compound results in increased expression of TP53 mRNA] (PMID 32678762)
- Copper Sulfate promotes the reaction [the compound results in increased expression of TP53 protein] (PMID 32678762)
- Acetylcysteine inhibits the reaction [the compound results in increased expression of TXN mRNA] (PMID 31442540)
- Acetylcysteine inhibits the reaction [the compound results in increased expression of TXN protein] (PMID 31442540)

Effects on cell and tissue processes:
- [the compound co-treated with Copper Sulfate] results in increased 3-hydroxybutyrate dehydrogenase activity, in Heart (PMID 29035754)
- the compound results in increased 3-hydroxybutyrate dehydrogenase activity, in Heart (PMID 29035754)
- [the compound co-treated with Copper Sulfate] results in increased apoptotic chromosome condensation, in Thymus Gland (PMID 30543957)
- the compound results in increased apoptotic chromosome condensation, in Thymus Gland (PMID 30543957)
- the compound results in increased apoptotic nuclear changes, in Spleen (PMID 28454103)
- the compound results in increased apoptotic nuclear changes, in Thymus Gland (PMID 28454103)
- the compound results in increased apoptotic nuclear changes, in Bursa of Fabricius (PMID 28454103)
- Acetylcysteine inhibits the reaction [the compound results in increased apoptotic process], in Hepatocytes, Cells, Cultured (PMID 31442540)
- [the compound co-treated with Copper Sulfate] results in increased apoptotic process, in Liver (PMID 29569195)
- [the compound co-treated with Copper Sulfate] results in increased apoptotic process, in Wings, Animal (PMID 29778937)

Compound: Arsenic Trioxide (MeSH D000077237)
